Metabolic scheme
Rhabdomyosarcoma cells show an energy producing anabolic metabolic phenotype compared with primary myocytes. Teresa WM Fan, et al. Mol Cancer. 2008;7:79-79. PMC2577687, F1

Metabolic scheme. Carbon flow from [U-13C]-glucose through glycolysis, Krebs cycle, PPP, pyruvate carboxylation, malate/Asp shuttle, and synthesis of GSH and pyrimidine nucleotides as discussed in the text. Also shown are the expected 13C isotopomers of key metabolites in this network. Excretion of lactate and Ala into serum is part of the alanine and Cori cycles. Solid oval represents the plasma membrane and the dashed oval represents the mitochondrial space. Double-headed arrows: exchange or reversible processes. The label patterns arise from [U-13C]-glucose. Open circles: 12C; filled circles: 13C. Glc = glucose, G6P = glucose-6-phosphate, Rib = nucleotide ribose, DHAP, GAP = dihydroxyacetone phosphate and glyceraldehyde-3-phosphate, PEP = phosphoenolpyruvate, Pyr = pyruvate, Lac = lactate, Cit = citrate, 2 = OG = 2-oxoglutarate, Mal = malate, OAA = oxalacetate, U = uracil base. Critical enzymes are shown in cyan. HK= hexokinase (entry to glycolysis), G6PDH = glucose-6-phosphate dehydrogenase (entry to the oxidative branch of the pentose phosphate pathway), TK, TA transketolase and transaldolase (non-oxidative pentose phosphate pathway), PK = pyruvate kinase, PDH = pyruvate dehydrogenase, PC = pyruvate carboxylase, AAT = aspartate amino transferase, MDH = malate dehydrogenase, ME = malic enzyme. Glutaminolysis is the pathway from Gln to pyruvate via ME, leading to unlabeled malate, Asp, Ala and lactate. Where two patterns are shown in the Krebs' cycle intermediates, this is due to the scrambling at the succinate step (first turn only). For U and OAA, the labeling from PC activity gives rise to a third labeling pattern, shown in red. The isotopomer pattern for U shows the three ring carbons (4,5,6) derived from Asp. The exchange of [13C-1,2,3]-Asp via the malate/Asp shuttle into the cytosol leads to the synthesis of [13C-1,2,3]-malate.

Automatic matches of the figure's words to Homo sapiens gene names (unchecked): PC, CIT, MAL
